# MID2
Type: protein
Organism: Homo sapiens
Identifier: Q9UJV3
Protein name: E3 ubiquitin-protein ligase MID2

Curated causal relations that act on it:
1. Ub:E2 (complex: E2 conjugating enzyme, Ubiquitin) up-regulates the activity of MID2 by ubiquitination.
  Evidence (PMID 34199813; Homo sapiens): The ubiquitination process is mediated sequentially by three classes of enzymes consisting of a Ub-activating enzyme E1, a Ub-conjugating enzyme E2, and a Ub ligase E3. Ub is first activated by E1 in an adenosine 5′-triphosphate (ATP)-dependent manner t